Pathway: trehalose degradation
Organism: Escherichia coli (strain SE11)

Class: Glycan degradation

Sub-pathway: D-glucose from alpha,alpha-trehalose
Step 1 of 1: Cytoplasmic trehalase, gene treF (ECSE_3788), UniProt B6I385, EC 3.2.1.28
  alpha,alpha-trehalose + H2O = alpha-D-glucose + beta-D-glucose [RHEA:32675]
  Location: Cytoplasm
  Function: Hydrolyzes trehalose to glucose. Could be involved, in cells returning to low osmolarity conditions, in the utilization of the accumulated cytoplasmic trehalose, which was synthesized in response to high osmolarity.
  Evidence for the pathway: by sequence model
